# probable glucuronoxylan glucuronosyltransferase IRX7
KEGG ortholog K20889
Symbol: IRX7, FRA8, F8H
EC: 2.4.1.-

[Functional classification]
- KEGG Orthology (KO) > Brite Hierarchies > Protein families: metabolism > Glycosyltransferases
- Glycosyltransferases > Polysaccharide > Structural polysaccharide

[Genes in model organisms]
- Arabidopsis thaliana (thale cress): FRA8, F8H
- Oryza sativa japonica (Japanese rice): OsJ_09104

[Cross-references]
- CAZy: GT47

[References]
- Brown DM et al. Comparison of five xylan synthesis mutants reveals new insight into the mechanisms of xylan synthesis. Plant J 52:1154-68 (2007) PMID:17944810
- Lee C et al. The F8H glycosyltransferase is a functional paralog of FRA8 involved in glucuronoxylan biosynthesis in Arabidopsis. Plant Cell Physiol 50:812-27 (2009) PMID:19224953
